Pathway: selenocysteinyl-tRNA(Sec) biosynthesis
Organism: Saccharophagus degradans (strain 2-40 / ATCC 43961 / DSM 17024)

Class: Aminoacyl-tRNA biosynthesis

Sub-pathway: L-seryl-tRNA(Sec) from L-serine and tRNA(Sec)
Step 1 of 1: Serine--tRNA ligase, gene serS (Sde_1697), UniProt Q21K22, EC 6.1.1.11
  tRNA(Ser) + L-serine + ATP = L-seryl-tRNA(Ser) + AMP + diphosphate + H(+) [RHEA:12292]
  tRNA(Sec) + L-serine + ATP = L-seryl-tRNA(Sec) + AMP + diphosphate + H(+) [RHEA:42580]
  Location: Cytoplasm
  Evidence for the pathway: by sequence model
